Reaction: Dihydroshikonofuran = (2E)-geranylhydroquinone
Not balanced or not checked.
Compounds:
- Dihydroshikonofuran (MNXM11387; chebi:81532), C16H20O3, charge 0, SMILES CC(C)=CCCC1=CC(C2=C(O)C=CC(O)=C2)OC1
- (2E)-geranylhydroquinone (MNXM3603; chebi:24233), C16H22O2, charge 0, SMILES CC(C)=CCC/C(C)=C/CC1=C(O)C=CC(O)=C1

The same reaction in each source database:
- KEGG: Geranylhydroquinone <=> Dihydroshikonofuran
- ModelSEED: Geranylhy droquinone = Dihydroshikonofuran

Names: R09045

Source identifiers: KEGG R09045, ModelSEED rxn15915
MetaNetX MNXR112497
